MetaCyc pathway: (7Z,10Z,13Z)-hexadecatrienoate biosynthesis

3 reactions in ModelSEED biochemistry, ordered through shared intermediates.

1. rxn43587 | unnamed reaction | O2 + 2 H+ + 2 Reduced-ferredoxins + Palmitoyl-lipid <=> 2 H2O + 2 Oxidized-ferredoxins + CPD-17294
2. rxn46498 | unnamed reaction | O2 + 2 H+ + 2 Reduced-ferredoxins + CPD-17294 <=> 2 H2O + 2 Oxidized-ferredoxins + CPD-17293
3. rxn45939 | unnamed reaction | O2 + 2 H+ + 2 Reduced-ferredoxins + CPD-17293 <=> 2 H2O + 2 Oxidized-ferredoxins + CPD-17292

Classes: Polyunsaturated Fatty Acid Biosynthesis; Unsaturated Fatty Acid Biosynthesis; Fatty Acid Biosynthesis; Fatty Acid and Lipid Biosynthesis